One subsystem of iZ_1308, a genome-scale metabolic model of Escherichia coli O157:H7 str. EDL933: 132 reactions and 49 genes.

1. 3-oxoacyl-[acyl-carrier-protein] reductase (n-C4:0), EC 1.1.1.100
   Acetoacetyl-ACP + H+ + Nicotinamide adenine dinucleotide phosphate - reduced <=> (3R)-3-Hydroxyacyl-[acyl-carrier protein] + Nicotinamide adenine dinucleotide phosphate  (cytosol)
   Genes: fabG [Z1732]

2. 3-hydroxyacyl-[acyl-carrier-protein] dehydratase (n-C4:0), EC 4.2.1.58
   (3R)-3-Hydroxyacyl-[acyl-carrier protein] => But-2-enoyl-[acyl-carrier protein] + H2O  (cytosol)
   Genes: fabA [Z1304] or fabZ [Z0192]

3. Enoyl-[acyl-carrier-protein] reductase (NADH) (n-C4:0), EC 2.3.1.-
   But-2-enoyl-[acyl-carrier protein] + H+ + Nicotinamide adenine dinucleotide - reduced => Butyryl-ACP (n-C4:0ACP) + Nicotinamide adenine dinucleotide  (cytosol)
   Genes: fabI [Z2512]

4. 3-oxoacyl-[acyl-carrier-protein] synthase (n-C6:0), EC 2.3.1.86
   Butyryl-ACP (n-C4:0ACP) + H+ + Malonyl-[acyl-carrier protein] => 3-Oxohexanoyl-[acyl-carrier protein] + Acyl carrier protein + CO2  (cytosol)
   Genes: fabF [Z1734] or fabB [Z3586]

5. 3-oxoacyl-[acyl-carrier-protein] reductase (n-C6:0), EC 2.3.1.86, 2.3.1.-, 2.3.1.85, 1.1.1.100
   3-Oxohexanoyl-[acyl-carrier protein] + H+ + Nicotinamide adenine dinucleotide phosphate - reduced <=> (R)-3-Hydroxyhexanoyl-[acyl-carrier protein] + Nicotinamide adenine dinucleotide phosphate  (cytosol)
   Genes: fabG [Z1732]

6. 3-hydroxyacyl-[acyl-carrier-protein] dehydratase (n-C6:0), EC 2.3.1.85, 4.2.1.58, 2.3.1.86, 4.2.1.59, 2.3.1.-
   (R)-3-Hydroxyhexanoyl-[acyl-carrier protein] => H2O + Trans-Hex-2-enoyl-[acyl-carrier protein]  (cytosol)
   Genes: fabA [Z1304] or fabZ [Z0192]

7. Enoyl-[acyl-carrier-protein] reductase (NADH) (n-C6:0), EC 2.3.1.-
   H+ + Nicotinamide adenine dinucleotide - reduced + Trans-Hex-2-enoyl-[acyl-carrier protein] => Hexanoyl-ACP (n-C6:0ACP) + Nicotinamide adenine dinucleotide  (cytosol)
   Genes: fabI [Z2512]

8. 3-oxoacyl-[acyl-carrier-protein] synthase (n-C8:0), EC 2.3.1.86
   H+ + Hexanoyl-ACP (n-C6:0ACP) + Malonyl-[acyl-carrier protein] => 3-Oxooctanoyl-[acyl-carrier protein] + Acyl carrier protein + CO2  (cytosol)
   Genes: fabB [Z3586] or fabF [Z1734]

9. 3-oxoacyl-[acyl-carrier-protein] reductase (n-C8:0), EC 2.3.1.86, 2.3.1.-, 2.3.1.85, 1.1.1.100
   3-Oxooctanoyl-[acyl-carrier protein] + H+ + Nicotinamide adenine dinucleotide phosphate - reduced <=> (R)-3-Hydroxyoctanoyl-[acyl-carrier protein] + Nicotinamide adenine dinucleotide phosphate  (cytosol)
   Genes: fabG [Z1732]

10. 3-hydroxyacyl-[acyl-carrier-protein] dehydratase (n-C8:0), EC 2.3.1.85, 4.2.1.58, 2.3.1.86, 4.2.1.61, 4.2.1.59, 2.3.1.-
   (R)-3-Hydroxyoctanoyl-[acyl-carrier protein] => H2O + Trans-Oct-2-enoyl-[acyl-carrier protein]  (cytosol)
   Genes: fabA [Z1304] or fabZ [Z0192]

11. Enoyl-[acyl-carrier-protein] reductase (NADH) (n-C8:0), EC 2.3.1.-
   H+ + Nicotinamide adenine dinucleotide - reduced + Trans-Oct-2-enoyl-[acyl-carrier protein] => Nicotinamide adenine dinucleotide + Octanoyl-ACP (n-C8:0ACP)  (cytosol)
   Genes: fabI [Z2512]

12. 3-oxoacyl-[acyl-carrier-protein] synthase (n-C10:0), EC 2.3.1.86
   H+ + Malonyl-[acyl-carrier protein] + Octanoyl-ACP (n-C8:0ACP) => 3-Oxodecanoyl-[acyl-carrier protein] + Acyl carrier protein + CO2  (cytosol)
   Genes: fabB [Z3586] or fabF [Z1734]

13. 3-oxoacyl-[acyl-carrier-protein] reductase (n-C10:0), EC 2.3.1.86, 2.3.1.-, 2.3.1.85, 1.1.1.100
   3-Oxodecanoyl-[acyl-carrier protein] + H+ + Nicotinamide adenine dinucleotide phosphate - reduced <=> (R)-3-Hydroxydecanoyl-[acyl-carrier protein] + Nicotinamide adenine dinucleotide phosphate  (cytosol)
   Genes: fabG [Z1732]

14. 3-hydroxyacyl-[acyl-carrier-protein] dehydratase (n-C10:0), EC 2.3.1.85, 4.2.1.58, 4.2.1.60, 2.3.1.86, 4.2.1.61, 4.2.1.59, 2.3.1.-
   (R)-3-Hydroxydecanoyl-[acyl-carrier protein] => H2O + Trans-Dec-2-enoyl-[acyl-carrier protein]  (cytosol)
   Genes: fabA [Z1304] or fabZ [Z0192]

15. Enoyl-[acyl-carrier-protein] reductase (NADH) (n-C10:0), EC 2.3.1.-
   H+ + Nicotinamide adenine dinucleotide - reduced + Trans-Dec-2-enoyl-[acyl-carrier protein] => Decanoyl-ACP (n-C10:0ACP) + Nicotinamide adenine dinucleotide  (cytosol)
   Genes: fabI [Z2512]

16. 3-oxoacyl-[acyl-carrier-protein] synthase (n-C12:0), EC 2.3.1.86
   Decanoyl-ACP (n-C10:0ACP) + H+ + Malonyl-[acyl-carrier protein] => 3-Oxododecanoyl-[acyl-carrier protein] + Acyl carrier protein + CO2  (cytosol)
   Genes: fabF [Z1734] or fabB [Z3586]

17. 3-oxoacyl-[acyl-carrier-protein] reductase (n-C12:0), EC 2.3.1.86, 2.3.1.-, 2.3.1.85, 1.1.1.100
   3-Oxododecanoyl-[acyl-carrier protein] + H+ + Nicotinamide adenine dinucleotide phosphate - reduced <=> (R)-3-Hydroxydodecanoyl-[acyl-carrier protein] + Nicotinamide adenine dinucleotide phosphate  (cytosol)
   Genes: fabG [Z1732]

18. 3-hydroxyacyl-[acyl-carrier-protein] dehydratase (n-C12:0), EC 2.3.1.85, 4.2.1.58, 4.2.1.60, 2.3.1.86, 4.2.1.61, 4.2.1.59, 2.3.1.-
   (R)-3-Hydroxydodecanoyl-[acyl-carrier protein] => H2O + Trans-Dodec-2-enoyl-[acyl-carrier protein]  (cytosol)
   Genes: fabZ [Z0192] or fabA [Z1304]

19. Enoyl-[acyl-carrier-protein] reductase (NADH) (n-C12:0), EC 2.3.1.-
   H+ + Nicotinamide adenine dinucleotide - reduced + Trans-Dodec-2-enoyl-[acyl-carrier protein] => Dodecanoyl-ACP (n-C12:0ACP) + Nicotinamide adenine dinucleotide  (cytosol)
   Genes: fabI [Z2512]

20. 3-oxoacyl-[acyl-carrier-protein] synthase (n-C14:0), EC 2.3.1.86
   Dodecanoyl-ACP (n-C12:0ACP) + H+ + Malonyl-[acyl-carrier protein] => 3-Oxotetradecanoyl-[acyl-carrier protein] + Acyl carrier protein + CO2  (cytosol)
   Genes: fabB [Z3586] or fabF [Z1734]

21. 3-oxoacyl-[acyl-carrier-protein] reductase (n-C14:0), EC 2.3.1.86, 2.3.1.-, 2.3.1.85, 1.1.1.100
   3-Oxotetradecanoyl-[acyl-carrier protein] + H+ + Nicotinamide adenine dinucleotide phosphate - reduced <=> (R)-3-Hydroxytetradecanoyl-[acyl-carrier protein] + Nicotinamide adenine dinucleotide phosphate  (cytosol)
   Genes: fabG [Z1732]

22. 3-hydroxyacyl-[acyl-carrier-protein] dehydratase (n-C14:0), EC 2.3.1.85, 2.3.1.86, 4.2.1.61, 4.2.1.59, 2.3.1.-
   (R)-3-Hydroxytetradecanoyl-[acyl-carrier protein] => H2O + Trans-Tetradec-2-enoyl-[acyl-carrier protein]  (cytosol)
   Genes: fabA [Z1304] or fabZ [Z0192]

23. Enoyl-[acyl-carrier-protein] reductase (NADH) (n-C14:0), EC 2.3.1.-
   H+ + Nicotinamide adenine dinucleotide - reduced + Trans-Tetradec-2-enoyl-[acyl-carrier protein] => Myristoyl-ACP (n-C14:0ACP) + Nicotinamide adenine dinucleotide  (cytosol)
   Genes: fabI [Z2512]

24. 3-oxoacyl-[acyl-carrier-protein] synthase (n-C16:0), EC 2.3.1.86
   H+ + Malonyl-[acyl-carrier protein] + Myristoyl-ACP (n-C14:0ACP) => 3-Oxohexadecanoyl-[acyl-carrier protein] + Acyl carrier protein + CO2  (cytosol)
   Genes: fabB [Z3586] or fabF [Z1734]

25. 3-oxoacyl-[acyl-carrier-protein] reductase (n-C16:0), EC 2.3.1.86, 2.3.1.-, 2.3.1.85, 1.1.1.100
   3-Oxohexadecanoyl-[acyl-carrier protein] + H+ + Nicotinamide adenine dinucleotide phosphate - reduced <=> R-3-hydroxypalmitoyl-[acyl-carrier protein] + Nicotinamide adenine dinucleotide phosphate  (cytosol)
   Genes: fabG [Z1732]

26. 3-hydroxyacyl-[acyl-carrier-protein] dehydratase (n-C16:0), EC 2.3.1.85, 2.3.1.86, 4.2.1.61, 4.2.1.59, 2.3.1.-
   R-3-hydroxypalmitoyl-[acyl-carrier protein] => H2O + Trans-Hexadec-2-enoyl-[acyl-carrier protein]  (cytosol)
   Genes: fabA [Z1304] or fabZ [Z0192]

27. Enoyl-[acyl-carrier-protein] reductase (NADH) (n-C16:0), EC 1.3.1.9
   H+ + Nicotinamide adenine dinucleotide - reduced + Trans-Hexadec-2-enoyl-[acyl-carrier protein] => Nicotinamide adenine dinucleotide + Palmitoyl-ACP (n-C16:0ACP)  (cytosol)
   Genes: fabI [Z2512]

28. 3-oxoacyl-[acyl-carrier-protein] synthase (n-C18:0), EC 2.3.1.41
   H+ + Malonyl-[acyl-carrier protein] + Palmitoyl-ACP (n-C16:0ACP) => 3-Oxooctadecanoyl-[acyl-carrier protein] + Acyl carrier protein + CO2  (cytosol)
   Genes: fabF [Z1734] or fabB [Z3586]

29. 3-oxoacyl-[acyl-carrier-protein] reductase (n-C18:0), EC 1.1.1.100
   3-Oxooctadecanoyl-[acyl-carrier protein] + H+ + Nicotinamide adenine dinucleotide phosphate - reduced <=> (R)-3-Hydroxyoctadecanoyl-[acyl-carrier protein] + Nicotinamide adenine dinucleotide phosphate  (cytosol)
   Genes: fabG [Z1732]

30. 3-hydroxyacyl-[acyl-carrier-protein] dehydratase (n-C18:0), EC 4.2.1.61, 4.2.1.-, 2.3.1.-
   (R)-3-Hydroxyoctadecanoyl-[acyl-carrier protein] => H2O + Trans-octadec-2-enoyl-[acyl-carrier protein]  (cytosol)
   Genes: fabA [Z1304] or fabZ [Z0192]

31. Enoyl-[acyl-carrier-protein] reductase (NADH) (n-C18:0), EC 1.3.1.9
   H+ + Nicotinamide adenine dinucleotide - reduced + Trans-octadec-2-enoyl-[acyl-carrier protein] => Nicotinamide adenine dinucleotide + Octadecanoyl-ACP (n-C18:0ACP)  (cytosol)
   Genes: fabI [Z2512]

32. Enoyl-[acyl-carrier-protein] reductase (NADPH) (n-C18:0), EC 1.3.1.10
   H+ + Nicotinamide adenine dinucleotide phosphate - reduced + Trans-octadec-2-enoyl-[acyl-carrier protein] => Nicotinamide adenine dinucleotide phosphate + Octadecanoyl-ACP (n-C18:0ACP)  (cytosol)
   Genes: fabI [Z2512]

33. Acyl-[acyl-carrier-protein] synthetase (n-C14:0), EC 6.2.1.20
   Acyl carrier protein + ATP + Tetradecanoate (n-C14:0) => AMP + Myristoyl-ACP (n-C14:0ACP) + Diphosphate  (cytosol)
   Genes: aas [Z4154] and acpP [Z1733]

34. Fatty-acyl-ACP hydrolase, EC 3.1.2.14
   H2O + Myristoyl-ACP (n-C14:0ACP) => Acyl carrier protein + H+ + Tetradecanoate (n-C14:0)  (cytosol)
   Genes: yajB [Z0503]

35. Acyl-[acyl-carrier-protein] synthetase  (n-C14:1), EC 6.2.1.20
   Acyl carrier protein + ATP + Tetradecenoate (n-C14:1) => AMP + Diphosphate + Cis-tetradec-7-enoyl-[acyl-carrier protein] (n-C14:1)  (cytosol)
   Genes: aas [Z4154] and acpP [Z1733]

36. 3-oxoacyl-[acyl-carrier-protein] synthase (n-C16:1), EC 2.3.1.41
   H+ + Malonyl-[acyl-carrier protein] + Cis-tetradec-7-enoyl-[acyl-carrier protein] (n-C14:1) => 3-oxo-cis-palm-9-eoyl-[acyl-carrier protein] + Acyl carrier protein + CO2  (cytosol)
   Genes: fabB [Z3586]

37. 3-oxoacyl-[acyl-carrier-protein] reductase (n-C16:1), EC 1.1.1.100
   3-oxo-cis-palm-9-eoyl-[acyl-carrier protein] + H+ + Nicotinamide adenine dinucleotide phosphate - reduced => (R)-3-hydroxy-cis-palm-9-eoyl-[acyl-carrier protein] + Nicotinamide adenine dinucleotide phosphate  (cytosol)
   Genes: fabG [Z1732]

38. 3-hydroxyacyl-[acyl-carrier-protein] dehydratase (n-C16:1), EC 4.2.1.61
   (R)-3-hydroxy-cis-palm-9-eoyl-[acyl-carrier protein] => H2O + Trans-3-cis-9-palmitoleoyl-[acyl-carrier protein]  (cytosol)
   Genes: fabZ [Z0192] or fabA [Z1304]

39. Enoyl-[acyl-carrier-protein] reductase (NADH) (n-C16:1), EC 1.3.1.9
   H+ + Nicotinamide adenine dinucleotide - reduced + Trans-3-cis-9-palmitoleoyl-[acyl-carrier protein] => Cis-hexadec-9-enoyl-[acyl-carrier protein] (n-C16:1) + Nicotinamide adenine dinucleotide  (cytosol)
   Genes: fabI [Z2512]

40. 3-oxoacyl-[acyl-carrier-protein] synthase (n-C18:1), EC 2.3.1.179
   H+ + Cis-hexadec-9-enoyl-[acyl-carrier protein] (n-C16:1) + Malonyl-[acyl-carrier protein] => 3-oxo-cis-vacc-11-enoyl-[acyl-carrier protein] + Acyl carrier protein + CO2  (cytosol)
   Genes: fabF [Z1734]

41. 3-oxoacyl-[acyl-carrier-protein] reductase (n-C18:1), EC 1.1.1.100
   3-oxo-cis-vacc-11-enoyl-[acyl-carrier protein] + H+ + Nicotinamide adenine dinucleotide phosphate - reduced => (R)-3-hydroxy-cis-vacc-11-enoyl-[acyl-carrier protein] + Nicotinamide adenine dinucleotide phosphate  (cytosol)
   Genes: fabG [Z1732]

42. 3-hydroxyacyl-[acyl-carrier-protein] dehydratase (n-C18:1), EC 4.2.1.61
   (R)-3-hydroxy-cis-vacc-11-enoyl-[acyl-carrier protein] => H2O + Trans-3-cis-11-vacceoyl-[acyl-carrier protein]  (cytosol)
   Genes: fabA [Z1304] or fabZ [Z0192]

43. Enoyl-[acyl-carrier-protein] reductase (NADH) (n-C18:1), EC 1.3.1.9
   H+ + Nicotinamide adenine dinucleotide - reduced + Trans-3-cis-11-vacceoyl-[acyl-carrier protein] => Nicotinamide adenine dinucleotide + Cis-octadec-11-enoyl-[acyl-carrier protein] (n-C18:1)  (cytosol)
   Genes: fabI [Z2512]

44. Enoyl-[acyl-carrier-protein] reductase (NADPH) (n-C18:1), EC 1.3.1.10
   H+ + Nicotinamide adenine dinucleotide phosphate - reduced + Trans-3-cis-11-vacceoyl-[acyl-carrier protein] => Nicotinamide adenine dinucleotide phosphate + Cis-octadec-11-enoyl-[acyl-carrier protein] (n-C18:1)  (cytosol)
   Genes: fabI [Z2512]

45. Acyl-[acyl-carrier-protein] synthetase  (n-C16:0), EC 6.2.1.20
   Acyl carrier protein + ATP + Hexadecanoate (n-C16:0) => AMP + Palmitoyl-ACP (n-C16:0ACP) + Diphosphate  (cytosol)
   Genes: aas [Z4154] and acpP [Z1733]

46. Fatty-acyl-ACP hydrolase, EC 3.1.2.14
   H2O + Palmitoyl-ACP (n-C16:0ACP) => Acyl carrier protein + H+ + Hexadecanoate (n-C16:0)  (cytosol)
   Genes: yajB [Z0503]

47. Acyl-[acyl-carrier-protein] synthetase  (n-C16:1)
   Acyl carrier protein + ATP + Hexadecenoate (n-C16:1) => AMP + Cis-hexadec-9-enoyl-[acyl-carrier protein] (n-C16:1) + Diphosphate  (cytosol)
   Genes: aas [Z4154] and acpP [Z1733]

48. Fatty-acyl-ACP hydrolase, EC 3.1.2.14
   H2O + Cis-hexadec-9-enoyl-[acyl-carrier protein] (n-C16:1) => Acyl carrier protein + H+ + Hexadecenoate (n-C16:1)  (cytosol)
   Genes: yajB [Z0503]

49. Acyl-[acyl-carrier-protein] synthetase  (n-C18:1)
   Acyl carrier protein + ATP + Octadecenoate (n-C18:1) => AMP + Cis-octadec-11-enoyl-[acyl-carrier protein] (n-C18:1) + Diphosphate  (cytosol)
   Genes: aas [Z4154] and acpP [Z1733]

50. Acyl-[acyl-carrier-protein] synthetase  (n-C18:0), EC 6.2.1.20
   Acyl carrier protein + ATP + Octadecanoate (n-C18:0) => AMP + Octadecanoyl-ACP (n-C18:0ACP) + Diphosphate  (cytosol)
   Genes: aas [Z4154] and acpP [Z1733]

51. Acyl-[acyl-carrier-protein] synthetase  (n-C12:0), EC 6.2.1.
   Acyl carrier protein + ATP + Dodecanoate (n-C12:0) => AMP + Dodecanoyl-ACP (n-C12:0ACP) + Diphosphate  (cytosol)
   Genes: aas [Z4154] and acpP [Z1733]

52. Fatty-acyl-ACP hydrolase, EC 3.1.2.21
   Dodecanoyl-ACP (n-C12:0ACP) + H2O => Acyl carrier protein + Dodecanoate (n-C12:0) + H+  (cytosol)
   Genes: yajB [Z0503]

53. Acyl-[acyl-carrier-protein] synthetase  (n-C10:0), EC 6.2.1.20
   Acyl carrier protein + ATP + Decanoate (n-C10:0) => AMP + Decanoyl-ACP (n-C10:0ACP) + Diphosphate  (cytosol)
   Genes: aas [Z4154] and acpP [Z1733]

54. Fatty-acyl-ACP hydrolase, EC 3.1.2.21
   Decanoyl-ACP (n-C10:0ACP) + H2O => Acyl carrier protein + Decanoate (n-C10:0) + H+  (cytosol)
   Genes: yajB [Z0503]

55. Acyl-[acyl-carrier-protein] synthetase  (n-C8:0), EC 6.2.1.
   Acyl carrier protein + ATP + Octanoate (n-C8:0) => AMP + Octanoyl-ACP (n-C8:0ACP) + Diphosphate  (cytosol)
   Genes: aas [Z4154] and acpP [Z1733]

56. Fatty-acyl-ACP hydrolase, EC 3.1.2.21
   H2O + Octanoyl-ACP (n-C8:0ACP) => Acyl carrier protein + H+ + Octanoate (n-C8:0)  (cytosol)
   Genes: yajB [Z0503]

57. Enoyl-[acyl-carrier-protein] reductase (NADPH) (n-C16:1), EC 1.3.1.10
   H+ + Nicotinamide adenine dinucleotide phosphate - reduced + Trans-3-cis-9-palmitoleoyl-[acyl-carrier protein] => Cis-hexadec-9-enoyl-[acyl-carrier protein] (n-C16:1) + Nicotinamide adenine dinucleotide phosphate  (cytosol)
   Genes: fabI [Z2512]

58. Fatty-acyl-ACP hydrolase, EC 3.1.2.14
   H2O + Cis-tetradec-7-enoyl-[acyl-carrier protein] (n-C14:1) => Acyl carrier protein + H+ + Tetradecenoate (n-C14:1)  (cytosol)
   Genes: yajB [Z0503]

59. Enoyl-[acyl-carrier-protein] reductase (NADPH) (n-C16:0), EC 1.3.1.10
   H+ + Nicotinamide adenine dinucleotide phosphate - reduced + Trans-Hexadec-2-enoyl-[acyl-carrier protein] => Nicotinamide adenine dinucleotide phosphate + Palmitoyl-ACP (n-C16:0ACP)  (cytosol)
   Genes: fabI [Z2512]

60. Enoyl-[acyl-carrier-protein] reductase (NADPH) (n-C14:0), EC 2.3.1.86
   H+ + Nicotinamide adenine dinucleotide phosphate - reduced + Trans-Tetradec-2-enoyl-[acyl-carrier protein] => Myristoyl-ACP (n-C14:0ACP) + Nicotinamide adenine dinucleotide phosphate  (cytosol)
   Genes: fabI [Z2512]

61. Enoyl-[acyl-carrier-protein] reductase (NADPH) (n-C12:0), EC 2.3.1.86
   H+ + Nicotinamide adenine dinucleotide phosphate - reduced + Trans-Dodec-2-enoyl-[acyl-carrier protein] => Dodecanoyl-ACP (n-C12:0ACP) + Nicotinamide adenine dinucleotide phosphate  (cytosol)
   Genes: fabI [Z2512]

62. Enoyl-[acyl-carrier-protein] reductase (NADPH) (n-C10:0), EC 2.3.1.86
   H+ + Nicotinamide adenine dinucleotide phosphate - reduced + Trans-Dec-2-enoyl-[acyl-carrier protein] => Decanoyl-ACP (n-C10:0ACP) + Nicotinamide adenine dinucleotide phosphate  (cytosol)
   Genes: fabI [Z2512]

63. Trans-2-decenoyl-ACP isomerase
   Trans-Dec-2-enoyl-[acyl-carrier protein] <=> Cis-dec-3-enoyl-[acyl-carrier protein] (n-C10:1)  (cytosol)
   Genes: fabA [Z1304]

64. 3-oxoacyl-[acyl-carrier-protein] synthase (n-C12:1), EC 2.3.1.41
   Cis-dec-3-enoyl-[acyl-carrier protein] (n-C10:1) + H+ + Malonyl-[acyl-carrier protein] => 3-oxo-cis-dodec-5-enoyl-[acyl-carrier protein] + Acyl carrier protein + CO2  (cytosol)
   Genes: fabB [Z3586]

65. 3-oxoacyl-[acyl-carrier-protein] reductase (n-C12:1), EC 1.1.1.100
   3-oxo-cis-dodec-5-enoyl-[acyl-carrier protein] + H+ + Nicotinamide adenine dinucleotide phosphate - reduced => (R)-3-hydroxy-cis-dodec-5-enoyl-[acyl-carrier protein] + Nicotinamide adenine dinucleotide phosphate  (cytosol)
   Genes: fabG [Z1732]

66. 3-hydroxyacyl-[acyl-carrier-protein] dehydratase (n-C12:1), EC 4.2.1.61
   (R)-3-hydroxy-cis-dodec-5-enoyl-[acyl-carrier protein] => H2O + Trans-3-cis-5-dodecenoyl-[acyl-carrier protein]  (cytosol)
   Genes: fabZ [Z0192] or fabA [Z1304]

67. Enoyl-[acyl-carrier-protein] reductase (NADH) (n-C12:1), EC 1.3.1.9
   H+ + Nicotinamide adenine dinucleotide - reduced + Trans-3-cis-5-dodecenoyl-[acyl-carrier protein] => Cis-dodec-5-enoyl-[acyl-carrier protein] (n-C12:1) + Nicotinamide adenine dinucleotide  (cytosol)
   Genes: fabI [Z2512]

68. 3-oxoacyl-[acyl-carrier-protein] synthase (n-C14:1), EC 2.3.1.41
   Cis-dodec-5-enoyl-[acyl-carrier protein] (n-C12:1) + H+ + Malonyl-[acyl-carrier protein] => 3-oxo-cis-myristol-7-eoyl-[acyl-carrier protein] + Acyl carrier protein + CO2  (cytosol)
   Genes: fabB [Z3586]

69. 3-oxoacyl-[acyl-carrier-protein] reductase (n-C14:1), EC 1.1.1.100
   3-oxo-cis-myristol-7-eoyl-[acyl-carrier protein] + H+ + Nicotinamide adenine dinucleotide phosphate - reduced => (R)-3-hydroxy-cis-myristol-7-eoyl-[acyl-carrier protein] + Nicotinamide adenine dinucleotide phosphate  (cytosol)
   Genes: fabG [Z1732]

70. 3-hydroxyacyl-[acyl-carrier-protein] dehydratase (n-C14:1), EC 4.2.1.61
   (R)-3-hydroxy-cis-myristol-7-eoyl-[acyl-carrier protein] => H2O + Trans-3-cis-7-myristoleoyl-[acyl-carrier protein]  (cytosol)
   Genes: fabA [Z1304] or fabZ [Z0192]

71. Enoyl-[acyl-carrier-protein] reductase (NADH) (n-C14:1), EC 1.3.1.9
   H+ + Nicotinamide adenine dinucleotide - reduced + Trans-3-cis-7-myristoleoyl-[acyl-carrier protein] => Nicotinamide adenine dinucleotide + Cis-tetradec-7-enoyl-[acyl-carrier protein] (n-C14:1)  (cytosol)
   Genes: fabI [Z2512]

72. Enoyl-[acyl-carrier-protein] reductase (NADPH) (n-C14:1), EC 1.3.1.10
   H+ + Nicotinamide adenine dinucleotide phosphate - reduced + Trans-3-cis-7-myristoleoyl-[acyl-carrier protein] => Nicotinamide adenine dinucleotide phosphate + Cis-tetradec-7-enoyl-[acyl-carrier protein] (n-C14:1)  (cytosol)
   Genes: fabI [Z2512]

73. Enoyl-[acyl-carrier-protein] reductase (NADPH) (n-C12:1), EC 1.3.1.10
   H+ + Nicotinamide adenine dinucleotide phosphate - reduced + Trans-3-cis-5-dodecenoyl-[acyl-carrier protein] => Cis-dodec-5-enoyl-[acyl-carrier protein] (n-C12:1) + Nicotinamide adenine dinucleotide phosphate  (cytosol)
   Genes: fabI [Z2512]

74. Enoyl-[acyl-carrier-protein] reductase (NADPH) (n-C8:0), EC 2.3.1.86
   H+ + Nicotinamide adenine dinucleotide phosphate - reduced + Trans-Oct-2-enoyl-[acyl-carrier protein] => Nicotinamide adenine dinucleotide phosphate + Octanoyl-ACP (n-C8:0ACP)  (cytosol)
   Genes: fabI [Z2512]

75. Enoyl-[acyl-carrier-protein] reductase (NADPH) (n-C6:0), EC 2.3.1.86
   H+ + Nicotinamide adenine dinucleotide phosphate - reduced + Trans-Hex-2-enoyl-[acyl-carrier protein] => Hexanoyl-ACP (n-C6:0ACP) + Nicotinamide adenine dinucleotide phosphate  (cytosol)
   Genes: fabI [Z2512]

76. Enoyl-[acyl-carrier-protein] reductase (NADPH) (n-C4:0), EC 2.3.1.86
   But-2-enoyl-[acyl-carrier protein] + H+ + Nicotinamide adenine dinucleotide phosphate - reduced => Butyryl-ACP (n-C4:0ACP) + Nicotinamide adenine dinucleotide phosphate  (cytosol)
   Genes: fabI [Z2512]

77. D-alanine-D-alanine ligase (reversible), EC 6.3.2.4
   2 D-Alanine + ATP <=> ADP + D-Alanyl-D-alanine + H+ + Phosphate  (cytosol)
   Genes: Z0477 or ddlB [Z0102]

78. UDP-N-acetylmuramoyl-L-alanyl-D-glutamyl-meso-2,6-diaminopimeloyl-D-alanyl-D-alanine synthetase, EC 6.3.2.10
   D-Alanyl-D-alanine + ATP + UDP-N-acetylmuramoyl-L-alanyl-D-gamma-glutamyl-meso-2,6-diaminopimelate => ADP + H+ + Phosphate + UDP-N-acetylmuramoyl-L-alanyl-D-glutamyl-meso-2,6-diaminopimeloyl-D-alanyl-D-alanine  (cytosol)
   Genes: murF [Z0096]

79. Phospho-N-acetylmuramoyl-pentapeptide-transferase (meso-2,6-diaminopimelate), EC 2.7.8.13
   Undecaprenyl phosphate + UDP-N-acetylmuramoyl-L-alanyl-D-glutamyl-meso-2,6-diaminopimeloyl-D-alanyl-D-alanine => Undecaprenyl-diphospho-N-acetylmuramoyl-L-alanyl-D-glutamyl-meso-2,6-diaminopimeloyl-D-alanyl-D-alanine + UMP  (cytosol)
   Genes: mraY [Z0097]

80. UDP-N-acetylglucosamine-N-acetylmuramyl-(pentapeptide)pyrophosphoryl-undecaprenol N-acetylglucosamine transferase, EC 2.4.1.227
   UDP-N-acetyl-D-glucosamine + Undecaprenyl-diphospho-N-acetylmuramoyl-L-alanyl-D-glutamyl-meso-2,6-diaminopimeloyl-D-alanyl-D-alanine => H+ + Undecaprenyl-diphospho-N-acetylmuramoyl-(N-acetylglucosamine)-L-ala-D-glu-meso-2,6-diaminopimeloyl-D-ala-D-ala + UDP  (cytosol)
   Genes: murG [Z0100]

81. Ethanolamine ammonia-lyase, EC 4.3.1.7
   Ethanolamine => Acetaldehyde + Ammonium  (cytosol)
   Genes: eutC [Z3705] and eutB [Z3706]

82. Fatty-acid-CoA ligase (decanoate transport via vectoral Co-A coupling)
   ATP [cytosol] + Coenzyme A [cytosol] + Decanoate (n-C10:0) [periplasm] + H+ [periplasm] => AMP [cytosol] + Decanoyl-CoA (n-C10:0CoA) [cytosol] + H+ [cytosol] + Diphosphate [cytosol]
   Genes: fadD [Z2848] or ydiD [Z2730]

83. Fatty-acid-CoA thioesterase (decanoate), EC 3.1.2.2
   Decanoyl-CoA (n-C10:0CoA) + H2O => Coenzyme A + Decanoate (n-C10:0) + H+  (cytosol)
   Genes: tesB [Z0564]

84. Fatty-acid-CoA ligase (dodecanoate transport via vectoral Co-A coupling)
   ATP [cytosol] + Coenzyme A [cytosol] + Dodecanoate (n-C12:0) [periplasm] + H+ [periplasm] => AMP [cytosol] + Dodecanoyl-CoA (n-C12:0CoA) [cytosol] + H+ [cytosol] + Diphosphate [cytosol]
   Genes: ydiD [Z2730] or fadD [Z2848]

85. Fatty-acid-CoA thioesterase (dodecanoate), EC 3.1.2.2
   Dodecanoyl-CoA (n-C12:0CoA) + H2O => Coenzyme A + Dodecanoate (n-C12:0) + H+  (cytosol)
   Genes: tesB [Z0564]

86. Fatty-acid-CoA ligase (tetradecanoate transport via vectoral Co-A coupling)
   ATP [cytosol] + Coenzyme A [cytosol] + H+ [periplasm] + Tetradecanoate (n-C14:0) [periplasm] => AMP [cytosol] + H+ [cytosol] + Diphosphate [cytosol] + Tetradecanoyl-CoA (n-C14:0CoA) [cytosol]
   Genes: ydiD [Z2730] or fadD [Z2848]

87. Fatty-acid-CoA thioesterase (tetradecanoate), EC 3.1.2.2
   H2O + Tetradecanoyl-CoA (n-C14:0CoA) => Coenzyme A + H+ + Tetradecanoate (n-C14:0)  (cytosol)
   Genes: tesB [Z0564]

88. Fatty-acid-CoA ligase (tetradecenoate transport via vectoral Co-A coupling)
   ATP [cytosol] + Coenzyme A [cytosol] + H+ [periplasm] + Tetradecenoate (n-C14:1) [periplasm] => AMP [cytosol] + H+ [cytosol] + Diphosphate [cytosol] + Tetradecenoyl-CoA (n-C14:1CoA) [cytosol]
   Genes: ydiD [Z2730] or fadD [Z2848]

89. Fatty-acid-CoA thioesterase (tetradecenoate)
   H2O + Tetradecenoyl-CoA (n-C14:1CoA) => Coenzyme A + H+ + Tetradecenoate (n-C14:1)  (cytosol)
   Genes: tesB [Z0564]

90. Fatty-acid-CoA ligase (hexadecanoate transport via vectoral Co-A coupling)
   ATP [cytosol] + Coenzyme A [cytosol] + H+ [periplasm] + Hexadecanoate (n-C16:0) [periplasm] => AMP [cytosol] + H+ [cytosol] + Palmitoyl-CoA (n-C16:0CoA) [cytosol] + Diphosphate [cytosol]
   Genes: ydiD [Z2730] or fadD [Z2848]

91. Fatty-acid-CoA thioesterase (hexadecanoate), EC 3.1.2.22, 3.1.2.2
   H2O + Palmitoyl-CoA (n-C16:0CoA) => Coenzyme A + H+ + Hexadecanoate (n-C16:0)  (cytosol)
   Genes: tesB [Z0564]

92. Fatty-acid-CoA ligase (hexadecenoate transport via vectoral Co-A coupling)
   ATP [cytosol] + Coenzyme A [cytosol] + H+ [periplasm] + Hexadecenoate (n-C16:1) [periplasm] => AMP [cytosol] + H+ [cytosol] + Hexadecenoyl-CoA (n-C16:1CoA) [cytosol] + Diphosphate [cytosol]
   Genes: fadD [Z2848] or ydiD [Z2730]

93. Fatty-acid-CoA thioesterase (hexadecenoate)
   H2O + Hexadecenoyl-CoA (n-C16:1CoA) => Coenzyme A + H+ + Hexadecenoate (n-C16:1)  (cytosol)
   Genes: tesB [Z0564]

94. Fatty-acid-CoA ligase (octadecanoate transport via vectoral Co-A coupling)
   ATP [cytosol] + Coenzyme A [cytosol] + H+ [periplasm] + Octadecanoate (n-C18:0) [periplasm] => AMP [cytosol] + H+ [cytosol] + Diphosphate [cytosol] + Stearoyl-CoA (n-C18:0CoA) [cytosol]
   Genes: ydiD [Z2730] or fadD [Z2848]

95. Fatty-acid-CoA thioesterase (octadecanoate), EC 3.1.2.2
   H2O + Stearoyl-CoA (n-C18:0CoA) => Coenzyme A + H+ + Octadecanoate (n-C18:0)  (cytosol)
   Genes: tesB [Z0564]

96. Fatty-acid-CoA ligase (octadecenoate transport via vectoral Co-A coupling)
   ATP [cytosol] + Coenzyme A [cytosol] + H+ [periplasm] + Octadecenoate (n-C18:1) [periplasm] => AMP [cytosol] + H+ [cytosol] + Octadecenoyl-CoA (n-C18:1CoA) [cytosol] + Diphosphate [cytosol]
   Genes: fadD [Z2848] or ydiD [Z2730]

97. Fatty-acid-CoA thioesterase (octadecenoate)
   H2O + Octadecenoyl-CoA (n-C18:1CoA) => Coenzyme A + H+ + Octadecenoate (n-C18:1)  (cytosol)
   Genes: tesB [Z0564]

98. Fatty-acid-CoA ligase (hexanoate transport via vectoral Co-A coupling)
   ATP [cytosol] + Coenzyme A [cytosol] + H+ [periplasm] + Hexanoate (n-C6:0) [periplasm] => AMP [cytosol] + H+ [cytosol] + Hexanoyl-CoA (n-C6:0CoA) [cytosol] + Diphosphate [cytosol]
   Genes: fadD [Z2848] or ydiD [Z2730]

99. Fatty-acid-CoA thioesterase (hexanoate)
   H2O + Hexanoyl-CoA (n-C6:0CoA) => Coenzyme A + H+ + Hexanoate (n-C6:0)  (cytosol)
   Genes: tesB [Z0564]

100. Fatty-acid-CoA ligase (octanoate transport via vectoral Co-A coupling)
   ATP [cytosol] + Coenzyme A [cytosol] + H+ [periplasm] + Octanoate (n-C8:0) [periplasm] => AMP [cytosol] + H+ [cytosol] + Octanoyl-CoA (n-C8:0CoA) [cytosol] + Diphosphate [cytosol]
   Genes: fadD [Z2848] or ydiD [Z2730]

101. Fatty-acid-CoA thioesterase (octanoate)
   H2O + Octanoyl-CoA (n-C8:0CoA) => Coenzyme A + H+ + Octanoate (n-C8:0)  (cytosol)
   Genes: tesB [Z0564]

102. Glucosamine-1-phosphate N-acetyltransferase, EC 2.3.1.4, 2.3.1.157
   Acetyl-CoA + D-Glucosamine 1-phosphate => N-Acetyl-D-glucosamine 1-phosphate + Coenzyme A + H+  (cytosol)
   Genes: glmU [Z5228]

103. UDP-N-acetylglucosamine diphosphorylase, EC 2.7.7.23
   N-Acetyl-D-glucosamine 1-phosphate + H+ + UTP => Diphosphate + UDP-N-acetyl-D-glucosamine  (cytosol)
   Genes: glmU [Z5228]

104. UDP-N-acetylglucosamine:undecaprenylphosphate N-acetylglucosamine -1-phosphate transferase
   UDP-N-acetyl-D-glucosamine + Undecaprenyl phosphate => UMP + Undecaprenyl diphospho N-acetyl-glucosamine  (cytosol)
   Genes: rfe [Z5295]

105. UDP-N-acetyl-D-mannosaminuronic acid transferase, EC 2.4.1.180
   UDP-N-acetyl-D-mannosaminouronate + Undecaprenyl diphospho N-acetyl-glucosamine => H+ + UDP + Undecaprenyl-diphospho-N-acetylglucosamine-N-acetylmannosaminuronate  (cytosol)
   Genes: wecG [Z5306]

106. DTDP-N-4-acetamido-4,6-dideoxy-D-galactose transferase, EC 2.4.1.325
   DTDP-4-acetamido-4,6-dideoxy-D-galactose + Undecaprenyl-diphospho-N-acetylglucosamine-N-acetylmannosaminuronate => DTDP + H+ + Undecaprenyl-diphospho N-acetylglucosamine-N-acetylmannosaminuronate-N-acetamido-4,6-dideoxy-D-galactose  (cytosol)
   Genes: Z5304

107. UDP-N-acetylglucosamine 2-epimerase, EC 5.1.3.14
   UDP-N-acetyl-D-glucosamine <=> UDP-N-acetyl-D-mannosamine  (cytosol)
   Genes: wecB [Z5297]

108. UDP-N-acetyl-D-mannosamine oxidoreductase, EC 1.1.1.336
   H2O + 2 Nicotinamide adenine dinucleotide + UDP-N-acetyl-D-mannosamine => 3 H+ + 2 Nicotinamide adenine dinucleotide - reduced + UDP-N-acetyl-D-mannosaminouronate  (cytosol)
   Genes: wecC [Z5298]

109. UDP-N-acetylglucosamine 1-carboxyvinyltransferase, EC 2.5.1.7
   Phosphoenolpyruvate + UDP-N-acetyl-D-glucosamine => Phosphate + UDP-N-acetyl-3-O-(1-carboxyvinyl)-D-glucosamine  (cytosol)
   Genes: murA [Z4552]

110. UDP-N-acetylenolpyruvoylglucosamine reductase, EC 1.3.1.98
   H+ + Nicotinamide adenine dinucleotide phosphate - reduced + UDP-N-acetyl-3-O-(1-carboxyvinyl)-D-glucosamine => Nicotinamide adenine dinucleotide phosphate + UDP-N-acetylmuramate  (cytosol)
   Genes: murB [Z5543]

111. UDP-N-acetylmuramoyl-L-alanine synthetase, EC 6.3.2.8
   L-Alanine + ATP + UDP-N-acetylmuramate => ADP + H+ + Phosphate + UDP-N-acetylmuramoyl-L-alanine  (cytosol)
   Genes: murC [Z0101]

112. UDP-N-acetylmuramoyl-L-alanyl-D-glutamate synthetase, EC 6.3.2.9
   ATP + D-Glutamate + UDP-N-acetylmuramoyl-L-alanine => ADP + H+ + Phosphate + UDP-N-acetylmuramoyl-L-alanyl-D-glutamate  (cytosol)
   Genes: murD [Z0098]

113. UDP-N-acetylmuramoyl-L-alanyl-D-glutamyl-meso-2,6-diaminopimelate synthetase, EC 6.3.2.13
   Meso-2,6-Diaminoheptanedioate + ATP + UDP-N-acetylmuramoyl-L-alanyl-D-glutamate => ADP + H+ + Phosphate + UDP-N-acetylmuramoyl-L-alanyl-D-gamma-glutamyl-meso-2,6-diaminopimelate  (cytosol)
   Genes: murE [Z0095]

114. Glucose-1-phosphate thymidylyltransferase, EC 2.7.7.24
   DTTP + D-Glucose 1-phosphate + H+ => DTDPglucose + Diphosphate  (cytosol)
   Genes: rffH [Z5300]

115. DTDPglucose 4,6-dehydratase, EC 4.2.1.46
   DTDPglucose => DTDP-4-dehydro-6-deoxy-D-glucose + H2O  (cytosol)
   Genes: rffG [Z5299]

116. DTDP-4-amino-4,6-dideoxy-D-glucose transaminase, EC 2.6.1.59
   DTDP-4-dehydro-6-deoxy-D-glucose + L-Glutamate => 2-Oxoglutarate + DTDP-4-amino-4,6-dideoxy-D-galactose  (cytosol)
   Genes: wecE [Z5302]

117. DTDP-4-amino-4,6-dideoxy-D-glucose acetyltransferase, EC 2.3.1.210
   Acetyl-CoA + DTDP-4-amino-4,6-dideoxy-D-galactose => Coenzyme A + DTDP-4-acetamido-4,6-dideoxy-D-galactose + H+  (cytosol)
   Genes: wecD [Z5301]

118. Glutamate racemase, EC 5.1.1.3
   D-Glutamate <=> L-Glutamate  (cytosol)
   Genes: murI [Z5528]

119. UTP-glucose-1-phosphate uridylyltransferase (irreversible), EC 2.7.7.9, 2.7.7.64
   D-Glucose 1-phosphate + H+ + UTP => Diphosphate + UDPglucose  (cytosol)
   Genes: galU [Z2012]

120. UDPglucose 6-dehydrogenase, EC 1.1.1.22
   H2O + 2 Nicotinamide adenine dinucleotide + UDPglucose => 3 H+ + 2 Nicotinamide adenine dinucleotide - reduced + UDP-D-glucuronate  (cytosol)
   Genes: ugd [Z3190]

121. Glutamine-fructose-6-phosphate transaminase, EC 2.6.1.16
   D-Fructose 6-phosphate + L-Glutamine => D-Glucosamine 6-phosphate + L-Glutamate  (cytosol)
   Genes: glmS [Z5227]

122. Phosphoglucosamine mutase, EC 5.4.2.10
   D-Glucosamine 1-phosphate <=> D-Glucosamine 6-phosphate  (cytosol)
   Genes: mrsA [Z4538]

123. Myo-inositol 1-phosphatase, EC 3.1.3.25
   H2O + 1D-myo-Inositol 1-phosphate => Myo-Inositol + Phosphate  (cytosol)
   Genes: suhB

124. Undecaprenyl-diphosphatase
   H2O + Undecaprenyl diphosphate => H+ + Phosphate + Undecaprenyl phosphate  (cytosol)
   Genes: ybjG [Z1068] or pgpB [Z2529] or bacA [Z4410]

125. Undecaprenyl phosphate 4-amino-4-deoxy L-arabinose synthase
   Undecaprenyl phosphate + Uridine 5''-diphospho-{beta}-4-deoxy-4-amino-L-arabinose => Undecaprenyl phosphate-4-amino-4-deoxy-L-arabinose + UDP  (cytosol)
   Genes: Z3512

126. Undecaprenyl-diphosphatase (periplasm)
   H2O + Undecaprenyl diphosphate => H+ + Phosphate + Undecaprenyl phosphate  (periplasm)
   Genes: pgpB [Z2529] or bacA [Z4410] or ybjG [Z1068]

127. GDP-D-mannose dehydratase, EC 4.2.1.47
   GDP-D-mannose => GDP-4-dehydro-6-deoxy-D-mannose + H2O  (cytosol)
   Genes: gmd [Z3217]

128. GDP-4-dehydro-6-deoxy-D-mannose epimerase, EC 5
   GDP-4-dehydro-6-deoxy-D-mannose => GDP-4-oxo-L-fucose  (cytosol)
   Genes: wcaG [Z3216]

129. GDP-4-oxo-L-fucose reductase, EC 1.1.1.271
   GDP-4-oxo-L-fucose + H+ + Nicotinamide adenine dinucleotide phosphate - reduced => GDP-L-fucose + Nicotinamide adenine dinucleotide phosphate  (cytosol)
   Genes: wcaG [Z3216]

130. GDP-mannose mannosyl hydrolase
   GDP-D-mannose + H2O => GDP + H+ + D-Mannose  (cytosol)
   Genes: wcaH [Z3215]

131. GDP-mannose phyrophosphatase, EC 3.6.1.-, 3.6.1.21
   GDP-D-mannose + H2O => GMP + 2 H+ + D-Mannose 1-phosphate  (cytosol)
   Genes: yffH [Z3723]

132. Mannose-1-phosphate guanylyltransferase (GDP), EC 2.7.7.22
   GDP + H+ + D-Mannose 1-phosphate => GDP-D-mannose + Phosphate  (cytosol)
   Genes: cpsB [Z3213]

Genes: fabA, fabZ, fabG, fabB, fabF, aas, acpP, rfe, Z5304, wecG, Z0477, ddlB, fabI, eutC, eutB, yajB, tesB, fadD, ydiD, glmU, rffH, murI, gmd, wcaG, galU, wcaH, yffH, cpsB, glmS, suhB, mraY, mrsA, wecD, wecE, rffG, murE, wecC, wecB, murA, murG, murD, murC, murB, ybjG, pgpB, bacA, ugd, murF, Z3512

Subsystem: Cell Envelope Biosynthesis